SynGO synapse annotation of Actr3
GO-CAM causal activity model. Organism: Rattus norvegicus.
Rationale: Knockdown of ARP2/3 results in a lower spine density. 8/2/2018 Pim - Data looks at cocalization of PSD95 and SV2 spots as a readout for synapse formation. Authors show that ACTR3 is located at the postsynaptic side. ACTR3 is a known actin remodeling protein part of the Arp2/3 complex.. Experimental description: Cell Culture and Transfection-Hippocampal low density cultures were prepared as described previously (18). Reference 18 is entitled: Rat Hippocampal Neurons in Low-density Culture (Banker, G., and Goslin, K., eds) pp. 339-370, MIT Press, Cambridge, MA

Annotated activities:
1. activity of Actr3 [RNAi, cell-based assay, wide-field fluorescence microscopy: PMID 18430734]
   part of: postsynapse organization (occurs in glutamatergic synapse (part of hippocampal formation)) [PMID 18430734]

Gene products: Actr3